# NG,NG-Dimethyl-L-arginine
KEGG compound C03626
Also called: N,N-Dimethylarginine; Nomega,Nomega-Dimethyl-L-arginine; ADMA

## Properties
Formula: C8H18N4O2
Exact mass: 202.1430
Mol weight: 202.25

## Reactions
NG,NG-Dimethyl-L-arginine + H2O <=> Dimethylamine + L-Citrulline (R02513, EC 3.5.3.18)

## Cross-references
CAS: 30315-93-6
PubChem: 6410
ChEBI: 17929
PDB-CCD: DA2[PDBj]
J-GLOBAL: J440.804G
